Organism: Streptococcus sanguinis (strain SK36)

Sub-pathway: sn-glycerol 3-phosphate from glycerol
Step 1 of 1: Glycerol kinase, gene glpK (SSA_1826), UniProt A3CPV3, EC 2.7.1.30
  glycerol + ATP = sn-glycerol 3-phosphate + ADP + H(+) [RHEA:21644]
  Regulation: Activated by phosphorylation and inhibited by fructose 1,6-bisphosphate (FBP).
  Evidence for the pathway: by sequence model

Pathway: glycerol degradation via glycerol kinase pathway (polyol metabolism) in Streptococcus sanguinis (strain SK36).
